Identification of Novel Knockout Targets for Improving Terpenoids Biosynthesis in Saccharomyces cerevisiae
Identification of Novel Knockout Targets for Improving Terpenoids Biosynthesis in Saccharomyces cerevisiae . Zhiqiang Sun, et al. PLoS One. 2014;9(11):e112615. PMC4227703, Figure 1

Numerals refer to genes to be disrupted in this work: 1, hexokinase I; 2, hexokinase II; 3, sorbitol reductase; 4, sorbitol de- hydrogenase; 5, phosphoglycerate dehydrogenase; 6, phosphoglycerate dehydrogenase; 7, 3-phosphoserine aminotransferase; 8, 3-phospho- serine phosphatase; 9, L-alanine transaminase; 10, mitochondrial citrate transport; 11, isocitrate dehydrogenase. Abbreviations represent: Glu, glucose; Glu6P, glucose-6p; Fru6P, fructose-6p; Fru, fructose; Sob, sobitol; Gly3p, glyceraldeyde-3p; Ser, serine; Ala, alanine; Pyr, pyruvate; AceCoA, acetyl-CoA; Cit, citrate; Iso, isocitrate; Oxa, oxaloacetate;ADS, amorphadiene synthase.
